Organism: Homo sapiens

Steps (the source gives no order; links and order are inferred where one step's product is used by another):

Step 1. Complex assembly
Equation: Survivin (BIRC5) + INCENP + Borealin (CDCA8) + Aurora B (AURKB) => Chromosomal passenger complex {active} [chromosome]
Where:
  Chromosomal passenger complex {active} = complex of Survivin (BIRC5) {O-phospho-L-threonine at 117}, INCENP {O-phospho-L-threonine at 897, O-phospho-L-serine at 898, O-phospho-L-serine at 899}, Borealin (CDCA8) {O-phospho-L-serine at 275, O-phospho-L-threonine at 278}, Aurora B (AURKB) {O-phospho-L-threonine at 234}
References, PMID: 15249581, 15260989, 12925766, 12419797, 17457057, 11516652, 14722118, 17483322
Followed by: step 3, step 6, step 2

Step 2.
Equation: CENP-A (CENPA) => CENP-A (CENPA) {O-phospho-L-serine at 7}
Catalyst: Chromosomal passenger complex {active} [chromosome]
Activated by: the process G2/M transition of mitotic cell cycle
References, PMID: 11756469
Followed by: step 11

Step 3. Transport
Equation: Chromosomal passenger complex {active} [chromosome] => Chromosomal passenger complex {active} [kinetochore]
Activated by: the process mitotic prometaphase
Followed by: step 12, step 4, step 5

Step 4. Transport
Equation: Chromosomal passenger complex {active} [kinetochore] => Chromosomal passenger complex {active} [inner kinetochore of condensed chromosome]
Catalyst: BUB1
Activated by: the process mitotic prometaphase
References, PMID: 17389228
Followed by: step 13

Step 5.
Equation: MCAK (KIF2C) => MCAK (KIF2C) {inactive, O-phospho-L-serine at 92, O-phospho-L-serine at 108, O-phospho-L-serine at 186} [chromosome centromeric region]
Catalyst: Chromosomal passenger complex {active} [kinetochore]
Activated by: the process mitotic prometaphase
References, PMID: 14960279, 15064354

Step 6. Complex assembly
Equation: Chromosomal passenger complex {active} [chromosome] + Cul3 protein complex => Chromosomal passenger complex/Cul3 protein complex {active, form 2} [chromosome]
Where:
  Cul3 protein complex = complex of KLHL9, KLHL13, Cul3
  Chromosomal passenger complex/Cul3 protein complex {active, form 2} = complex of Survivin (BIRC5) {O-phospho-L-threonine at 117}, INCENP {O-phospho-L-threonine at 897, O-phospho-L-serine at 898, O-phospho-L-serine at 899}, KLHL9, Borealin (CDCA8) {O-phospho-L-serine at 275, O-phospho-L-threonine at 278}, KLHL13, Aurora B (AURKB) {O-phospho-L-threonine at 234}, Cul3
References, PMID: 17543862
Followed by: step 7

Step 7.
Equation: Chromosomal passenger complex/Cul3 protein complex {active, form 2} [chromosome] => Chromosomal passenger complex/Cul3 protein complex {active, form 1} [inner kinetochore of condensed chromosome]
Activated by: the process mitotic prometaphase
Where:
  Chromosomal passenger complex/Cul3 protein complex {active, form 1} = complex of Survivin (BIRC5) {O-phospho-L-threonine at 117}, INCENP {O-phospho-L-threonine at 897, O-phospho-L-serine at 898, O-phospho-L-serine at 899}, KLHL9, Borealin (CDCA8) {O-phospho-L-serine at 275, O-phospho-L-threonine at 278}, KLHL13, Aurora B (AURKB) {ubiquitinylated lysine, O-phospho-L-threonine at 234}, Cul3
References, PMID: 17543862
Followed by: step 8

Step 8. Transport
Equation: Chromosomal passenger complex/Cul3 protein complex {active, form 1} [inner kinetochore of condensed chromosome] => Chromosomal passenger complex/Cul3 protein complex {active, form 1} [spindle midzone]
Activated by: the process mitotic metaphase/anaphase transition
References, PMID: 17543862
Followed by: step 9

Step 9. Complex assembly
Equation: HC8 Proteasome subunit alpha (PSMA3) + Chromosomal passenger complex/Cul3 protein complex {active, form 1} [spindle midzone] => Aurora B/HC8 Proteasome
Where:
  Aurora B/HC8 Proteasome = complex of HC8 Proteasome subunit alpha (PSMA3), Aurora B (AURKB) {ubiquitinylated lysine, O-phospho-L-threonine at 234}
References, PMID: 14674694
Followed by: proteasomal ubiquitin-dependent protein catabolic process

Step 10.
Equation: CENP-A (CENPA) => CENP-A (CENPA) {O-phospho-L-serine at 7}
Catalyst: Aurora A (AURKA)
References, PMID: 11756469, 14667408
Followed by: step 11

Step 11.
Equation: CENP-A (CENPA) {O-phospho-L-serine at 7} => CENP-A (CENPA) {active, O-phospho-L-serine at 7}
Catalyst: Aurora B (AURKB)
References, PMID: 11756469, 14667408
Followed by: step 12

Step 12. Transport
Equation: Chromosomal passenger complex {active} [kinetochore] => Chromosomal passenger complex {active} [inner kinetochore of condensed chromosome]
Catalyst: RKIP (PEBP1) {O-phospho-L-serine at 153} | CENP-A (CENPA) {active, O-phospho-L-serine at 7}
Activated by: the process mitotic prometaphase
References, PMID: 15249581, 11756469, 14667408, 12925766, 12419797, 17457057, 16916643, 11516652, 17483322
Followed by: step 13

Step 13. Transport
Equation: Chromosomal passenger complex {active} [inner kinetochore of condensed chromosome] => Chromosomal passenger complex {active} [spindle midzone]
Catalyst: MKLP2 (KIF20A) [spindle]
Activated by: the process mitotic metaphase/anaphase transition
References, PMID: 15263015, 14605209
Followed by: step 14, step 16

Step 14.
Equation: Centraspindlin {form 1} => Centraspindlin {form 2}
Compartment: spindle midzone
Catalyst: Chromosomal passenger complex {active}
Activated by: the process anaphase
Where:
  Centraspindlin {form 1} = complex of MgcRacGAP (RACGAP1), MKLP1 (KIF23)
  Centraspindlin {form 2} = complex of MgcRacGAP (RACGAP1) {O-phospho-L-serine at 387}, MKLP1 (KIF23) {O-phospho-L-serine at 708}
References, PMID: 15796717, 15854913, 12689593
Followed by: step 15, cytokinesis

Step 15.
Equation: RhoA/GDP {inactive} => RhoA/GTP {active}
Catalyst: Centraspindlin {form 2} [spindle midzone]
Where:
  RhoA/GDP {inactive} = complex of GDP, RHOA
  RhoA/GTP {active} = complex of GTP, RHOA
References, PMID: 12689593

Step 16. Complex assembly
Equation: Chromosomal passenger complex {active} [spindle midzone] + EVI5 => Chromosomal passenger complex/EVI5 {active} [midbody]
Activated by: the process anaphase
Where:
  Chromosomal passenger complex/EVI5 {active} = complex of Survivin (BIRC5) {O-phospho-L-threonine at 117}, INCENP {O-phospho-L-threonine at 897, O-phospho-L-serine at 898, O-phospho-L-serine at 899}, Borealin (CDCA8) {O-phospho-L-serine at 275, O-phospho-L-threonine at 278}, Aurora B (AURKB) {O-phospho-L-threonine at 234}, EVI5 {phosphorylated residue}
References, PMID: 16764853
Followed by: cytokinesis

Step 17.
Equation: Histone H3 => Histone H3 {O-phospho-L-serine at 10, O-phospho-L-serine at 28}
Catalyst: Aurora B (AURKB)
Activated by: the process mitosis
References, PMID: 12082625, 11350965, 16222244, 11856369
Followed by: step 18

Step 18.
Equation: HP1 alpha (CBX5) [heterochromatin] => HP1 alpha (CBX5)
Catalyst: Histone H3 {O-phospho-L-serine at 10, O-phospho-L-serine at 28}
Activated by: the process response to DNA damage stimulus | the process G2/M transition of mitotic cell cycle
References, PMID: 16687578, 16222244, 16222246

Step 19. Complex assembly
Equation: Aurora C (AURKC) + INCENP + Aurora B (AURKB) => Aurora C/Aurora B/INCENP {form 2} [chromosome]
Activated by: the process mitosis
Where:
  Aurora C/Aurora B/INCENP {form 2} = complex of Aurora B (AURKB) {active}, INCENP, Aurora C (AURKC) {active}
References, PMID: 15499654, 15316025
Followed by: step 20

Step 20. Complex assembly
Inputs: Aurora C/Aurora B/INCENP {form 2}
Compartment: chromosome

Step 21. Complex assembly
Equation: RasGAP (RASA1) + Aurora B (AURKB) => Aurora B/RasGAP {inactive}
Where:
  Aurora B/RasGAP {inactive} = complex of RasGAP (RASA1), Aurora B (AURKB)
References, PMID: 11976319
Followed by: step 22

Step 22. Complex assembly
Equation: Survivin (BIRC5) + Aurora B/RasGAP {inactive} => Aurora B/RasGAP/Survivin {inactive}
Where:
  Aurora B/RasGAP/Survivin {inactive} = complex of Survivin (BIRC5), RasGAP (RASA1), Aurora B (AURKB)
References, PMID: 11976319

Step 23.
Equation: Desmin => Desmin {O-phospho-L-serine at 11, O-phospho-L-serine at 59} [cleavage furrow]
Catalyst: Aurora B (AURKB)
Activated by: the process cytokinesis
References, PMID: 12686604
Followed by: cytokinesis

Step 24.
Equation: Stathmin (STMN1) => Stathmin (STMN1) {O-phospho-L-serine at 16}
Catalyst: Aurora B (AURKB) [chromatin]
References, PMID: 16537398, 17199039

Step 25. Complex assembly
Equation: hSgo1 + Survivin (BIRC5) + Aurora B (AURKB) => hSgo1/Aurora B/Survivin
Activated by: the process mitotic prometaphase
Where:
  hSgo1/Aurora B/Survivin = complex of Survivin (BIRC5), hSgo1, Aurora B (AURKB)
References, PMID: 17322402

Step 26.
Equation: Condensin I complex {form 1} => Condensin I complex {form 2}
Compartment: chromosome
Catalyst: Aurora B (AURKB)
Activated by: the process mitotic prometaphase
Where:
  Condensin I complex {form 1} = complex of Condensin complex subunit 1 (NCAPD2), Condensin complex subunit 2 (NCAPH), SMC2, SMC4, Condensin complex subunit 3 (NCAPG)
  Condensin I complex {form 2} = complex of Condensin complex subunit 2 (NCAPH) {O-phospho-L-serine}, Condensin complex subunit 3 (NCAPG) {O-phospho-L-serine}, SMC2, SMC4, Condensin complex subunit 1 (NCAPD2) {O-phospho-L-serine}
References, PMID: 17356064

Step 27. Complex assembly
Equation: Aurora B (AURKB) + TACC1 => Aurora B/TACC1 [spindle midzone]
Activated by: the process mitosis
Where:
  Aurora B/TACC1 = complex of TACC1, Aurora B (AURKB)
References, PMID: 15064709

Step 28. Complex assembly
Equation: NSUN2/NPM1/Nucleolin => Nucleolin + NPM1 + NSUN2 {inactive, O-phospho-L-serine at 139}
Catalyst: Aurora B (AURKB)
Activated by: the process mitosis
Where:
  NSUN2/NPM1/Nucleolin = complex of Nucleolin, NSUN2, NPM1
References, PMID: 17215513

Step 29. Transport with reaction
Equation: Vimentin => Vimentin {O-phospho-L-serine at 72} [cleavage furrow]
Catalyst: Aurora B (AURKB)
Activated by: the process anaphase
References, PMID: 12458200

Step 30.
Equation: Hec1 (NDC80) => Hec1 (NDC80) {O-phospho-L-serine}
Compartment: kinetochore
Catalyst: Aurora B (AURKB)
References, PMID: 17129782, 17129783

Step 31. Complex assembly
Equation: PP1-gamma (PPP1CC) [chromatin] + PP2A (PPP2R5D) + Aurora B (AURKB) => Aurora B/PP2A + Aurora B/PP1-gamma
Where:
  Aurora B/PP2A = complex of Aurora B (AURKB) {inactive}, PP2A (PPP2R5D)
  Aurora B/PP1-gamma = complex of PP1-gamma (PPP1CC), Aurora B (AURKB) {inactive}
References, PMID: 12082625, 11350965

Step 32. Complex assembly
Equation: Aurora B (AURKB) + Septin1 => Aurora B/Septin1
Compartment: midbody
Activated by: the process cytokinesis
Where:
  Aurora B/Septin1 = complex of Septin1 {O-phospho-L-serine at 248, O-phospho-L-serine at 307, O-phospho-L-serine at 315}, Aurora B (AURKB)
References, PMID: 16179162

Step 33.
Equation: MLCK (MYLK) => MLCK (MYLK) {O-phospho-L-serine}
Catalyst: Aurora B (AURKB)
Activated by: the process mitosis
References, PMID: 15350530

Step 34. Complex assembly
Equation: NSUN2/NPM1/Nucleolin => Nucleolin + NPM1 + NSUN2 {inactive, O-phospho-L-serine at 139}
Catalyst: Aurora B (AURKB)
Activated by: the process cytokinesis
References, PMID: 17215513

Genes (40): AURKA, AURKB, AURKC, BIRC5, BUB1, CBX5, CDCA8, CENPA, CUL3, DES, EVI5, INCENP, KIF20A, KIF23, KIF2C, KLHL13, KLHL9, MYLK, NCAPD2, NCAPG, NCAPH, NDC80, NPM1, NSUN2, NUCLEOLIN, PEBP1, PPP1CC, PPP2R5D, PSMA3, Q66I33, RACGAP1, RASA1, RHOA, SEPTIN1, SGO1, SMC2, SMC4, STMN1, TACC1, VIM

Pathway: Aurora B signaling
NCI-Nature Pathway Interaction Database aurora_b_pathway

Outcomes:
- cytokinesis: activated by: Chromosomal passenger complex/EVI5 {active}
- cytokinesis: activated by: Desmin {O-phospho-L-serine at 11, O-phospho-L-serine at 59}
- cytokinesis: activated by: Centraspindlin {form 2}
- proteasomal ubiquitin-dependent protein catabolic process: activated by: Aurora B/HC8 Proteasome